Pathway: pyridoxine 5'-phosphate biosynthesis
Organism: Rhodococcus jostii (strain RHA1)

Class: Cofactor biosynthesis

Sub-pathway: pyridoxine 5'-phosphate from D-erythrose 4-phosphate
Step 3 of 5: Phosphoserine aminotransferase, gene serC (RHA1_ro04992), UniProt Q0S6R3, EC 2.6.1.52
  O-phospho-L-serine + 2-oxoglutarate = 3-phosphooxypyruvate + L-glutamate [RHEA:14329]
  4-(phosphooxy)-L-threonine + 2-oxoglutarate = (R)-3-hydroxy-2-oxo-4-phosphooxybutanoate + L-glutamate [RHEA:16573]
  Cofactors: pyridoxal 5'-phosphate
  Location: Cytoplasm
  Evidence for the pathway: by sequence model
